The Neurotransmitter Receptor, Cys loop, Ligand-gated Ion Channel (LIC) Family (TC 1.A.9) (part 3 of 4)
============================================================

Transporter Classification Database family. Class 1: Channels/Pores; subclass 1.A: α-Type Channels. 82 transport systems.

1.A.9.4.6  Glutamate-gated chloride channel exon 3c variant of 447 aas and 5 TMSs. Okaramines produced by Penicillium simplicissimum AK-40 activate l-glutamate-gated chloride channels (GluCls) and thus paralyze insects. The B. mori GluCl containing the L319F mutation retained its sensitivity to l-glutamate, but responses to ivermectin were reduced and those to okaramine B were completely eliminated (Furutani et al. 2017).
Example: GluCl of Bombyx mori (Silk moth)
Protein: V9P9Q8 - Glutamate gated chloride channel exon 3c variant - Bombyx mori (Silk moth) - 5 TMS - Cell junction

1.A.9.4.7  Ligand-gated ion channel, Lgc-34 of 390 aas and 4 TMSs. IGDB-2, an Ig/FNIII protein, binds LGC-34 to control sensory compartment morphogenesis (Wang et al. 2017).
Example: LGC-34 of Caenorhabditis elegans
Substrates: ion
Protein: lgc-34 (O17274) - Ligand-Gated ion Channel - Caenorhabditis elegans - 4 TMS

1.A.9.4.8  
Substrates: chloride
Protein: WES13121.1

1.A.9.4.9  
Substrates: chloride
Protein: WES13120.1

1.A.9.4.10  
Substrates: chloride
Protein: WES13119.1

1.A.9.4.11  
Substrates: chloride
Protein: WES13118.1

1.A.9.5.1  γ-Aminobutyric acid (GABA)-inhibited chloride channel, GABARA1 or GABAAR. The major central endocannabinoid, 2-arachidonoyl glycerol (2-AG), directly acts at GABA(A) receptors. It potentiates the receptor at low GABA concentrations (Sigel et al., 2011). Hydrophobic anions potently and uncompetitively antagonize GABA (A) receptor function (Chisari et al., 2011). Regulated by neurosteroids; activated by pregnenolone and allopregnenalone (Costa et al., 2012). Different subunits contribute asymmetrically to channel conductances via residues in the extracellular domain (Moroni et al., 2011). Potentiated by general anaesthetics (Nury et al., 2011). Direct physical coupling between the GABA-A receptor and the KCC2 chloride transporter underlies ionic plasticity in cerebellar purkinje neurons in response to brain-derived neurotrophic factor (BDNF) (Huang et al. 2013). GABA type A receptors, the brain's major inhibitory neurotransmitter receptors, are the targets for many general anesthetics, including volatile anesthetics, etomidate, propofol, and barbiturates. Anesthetics usually bind at intersubunit sites (Chiara et al. 2013). Etomidate and propofol are potent general anesthetics that act via GABAA receptor allosteric co-agonist sites located at transmembrane beta+/alpha- inter-subunit interfaces. In heteromeric receptors, betaN265 (M2-15') on beta2 and beta3 subunits are important determinants of sensitivity to these drugs (Stewart et al. 2014). A P302L mutation in the gamma2 (γ2) subunit (Dravet syndrome in humans) of the mouse when expressed with the α1 and β3 subunits, produced a 90% decrease in conductance due to slow activation and enhance desensitization. It shifted the channel to a low-conductance state by reshaping the hour-glass-like pore cavity during transitions between closed, open, and desensitized states (Hernandez et al. 2017). Numerous postive and negative allosteric modulators have been identified (Maldifassi et al. 2016). Crystal structures of neurosteroids bound to alpha homopentameric GABAARs have revealed binding to five equivalent sites (Alvarez and Pecci 2018). Masiulis et al. 2019 reported high-resolution cryo-EM structures in which the full-length human alpha1beta3gamma2L GABAA receptor in lipid nanodiscs is bound to (1) the channel-blocker picrotoxin, (2) the competitive antagonist bicuculline, (3) the agonist GABA, and (4 AND 5) the classical benzodiazepines alprazolam and diazepam. They described the binding modes and mechanistic effects of these ligands, the closed and desensitized states of the GABAA receptor gating cycle, and the basis for allosteric coupling between the extracellular, agonist-binding region and the transmembrane, pore-forming region (Masiulis et al. 2019). Rare variants in the ε-subunit have been identified in patients with a wide spectrum of epileptic phenotypes (Markus et al. 2020). Many (but not all) sedative-hypnotics are capable of positively modulating the GABAA receptor by binding within a common set of hydrophobic cavities (McGrath et al. 2020). Isoflurane binds to a site within the transmembrane domains of the receptor and suggest functional similarity between the GABA(A) alpha-1, -2, and -3 subunits (Schofield and Harrison 2005). Mutations ain the M2 and M3 TMSs of the GABAARs alpha1 and beta2 subunits affect late gating transitions including opening/closing and desensitization (Terejko et al. 2021). The distance between an alpha1beta3gamma2L GABA type A receptor residue and the drug, etomidate, when bound in the transmembrane beta+/alpha- interface, has been determined (Fantasia et al. 2021). There is a binding site in the beta(+)alpha(-) interface for the anesthetic, propofol (Borghese et al. 2021). Delta selective compound 2 (DS2; 4-chloro-N-[2-(2-thienyl)imidazo[1,2-a]pyridin-3-yl]benzamide) is widely used to study selective actions mediated by delta-subunit-containing GABAA receptors. The molecular determinants responsible for positive modulation by DS2 have been identified (Falk-Petersen et al. 2021). Two high-resolution structures of GABAA receptors in complex with zolpidem, a positive allosteric modulator and heavily prescribed hypnotic, and DMCM, a negative allosteric modulator with convulsant and anxiogenic properties. These two drugs share the extracellular benzodiazepine site at the alpha/gamma subunit interface and two transmembrane sites at beta/alpha interfaces. Structural analyses reveal a basis for the subtype selectivity of zolpidem that underlies its clinical success (Zhu et al. 2022). Molecular dynamics simulations provided insight into how DMCM switches from a negative to a positive modulator as a function of binding site occupancy (Zhu et al. 2022). Avermectin-imidazo[1,2-a]pyridine hybrids are potent GABAA receptor modulators (Volkova et al. 2022). Clptm1 is a target for suppressing epileptic seizures by regulating GABA(A) R-mediated inhibitory synaptic transmission in a PTZ-induced epilepsy model (Zhang et al. 2023). The allosteric modulation of α1β3γ2 GABA(A) receptors by farnesol through neurosteroid sites has been characterized (Gc et al. 2023). Chloride ion dysregulation in epileptogenic neuronal networks has been reviewed (Weiss 2023). Mutation of valine 53 at the interface between extracellular and transmembrane domains of the beta(2) principal subunit affects the GABA(A) receptor gating has beeen examined (Kłopotowski et al. 2023). Acrylamide-derived modulators of the GABA(A) receptor have been described (Arias et al. 2023). Resting-state alterations in behavioral variant frontotemporal dementia are related to the distribution of monoamine and GABA neurotransmitter systems (Hahn et al. 2024). Paralogous epilepsy-associated GABAA receptor variants have clinical implications and the mechanisms, and potential pitfalls have been reviewed (Kan et al. 2024).
Example: GABA receptor of Rattus norvegicus α-1 subunit precursor (P62813) β-1 subunit precursor (P15431) γ-1 subunit precursor (P23574) δ subunit precursor (P18506) ε subunit precursor (Q9ES14) π subunit precursor (O09028) ρ-1 subunit precurosr (O09028) GABA associated (P60517) protein [Animals]
Protein: Gabrb1 (P15431) - Gamma-aminobutyric acid receptor subunit beta-1 - Rattus norvegicus (Rat) - 4 TMS - Cell junction / Multi-pass membrane protein
Structures: 6DW0, 6DW1
PMIDs: 2548852, 1977069
Pfam: PF02931, PF02932

1.A.9.5.2  γ-Aminobutyric acid (GABA)-inhibited Cl- channel, type A (α-, β- γ-subunit precursors), GABRA2 or GABAAR2, regulated by GABA receptor accessory protein, GABARAP (Luu et al., 2006) and FRMD7 (TC# 8.A.25.1.5) (Jiang et al. 2020). A mutation in the GABAA receptor alpha 1 subunit, linked to human epilepsy, affects channel gating properties (Fisher 2004). The anti-convulsant stiripentol acts directly on the GABA(A) receptor as a positive allosteric modulator (Fisher 2009). The major central endocannabinoid, 2-arachidonoyl glycerol (2-AG), also directly acts at GABA(A) receptors to potentiate the receptor at low GABA concentrations (Sigel et al., 2011). The recpetor is also allosterically regulated by neurosteroids via TMS1 of the beta subunit (Baker et al. 2010). General anesthetic binding site(s) have been identified (Chiara et al., 2012; Woll et al. 2018). Hydrophobic anions potently and uncompetitively antagonize GABA (A) receptor function (Chisari et al., 2011). Regulated by neurosteroids; activated by pregnenolone and allopregnenalone (Costa et al., 2012). Allopregnanolone and its synthetic analog alphaxalone are GABAAR positive allosteric modulators (Yu et al. 2019). Different subunits contribute asymmetrically to channel conductances via residues in the extracellular domain (Moroni et al., 2011). Potentiated by general anaesthetics (Nury et al., 2011). Both the alpha and beta subunits are important for activation by alcohols and anaesthetics (McCracken et al. 2010). Direct physical coupling between the GABA-A receptor (of 4 TMSs) and the KCC2 chloride transporter underlies ionic plasticity in cerebellar purkinje neurons in response to brain-derived neurotrophic factor (BDNF) (Huang et al. 2013). An anesthetic binding site has been identified (Franks 2015). Desensitization is regulated by interactions between the second and third transmembrane segments which affect the ion channel lumen near its intracellular end. The GABAAR and GlyR pore blocker, picrotoxin (TC# 8.C.1), prevents desensitization (Gielen et al. 2015). The mechanism of action of methaqualone (2-methyl-3-O-tolyl-4(3H)-quinazolinone, Quaalude(R)), a sedative-hypnotic and recreational drug. Methaqualone is a positive allosteric modulator (PAM) at human alpha1,2,3,5beta2,3gamma2S GABAA receptors (GABAARs) expressed, whereas it displays diverse functionalities at the alpha4,6beta1,2,3delta GABAAR subtypes, ranging from inactivity (alpha4beta1delta), through negative (alpha6beta1delta) or positive allosteric modulation (alpha4beta2delta, alpha6beta2,3delta), to superagonism (alpha4beta3delta) (Hammer et al. 2015). The thyroid hormone L-3,5,3'-triiodothyronine (T3) inhibits GABAA receptors at micromolar concentrations and has common features with neurosteroids such as allopregnanolone (ALLOP). Westergard et al. 2015 used functional experiments on alpha2beta1gamma2 GABAA receptors to detect competitive interactions between T3 and an agonist (ivermectin, IVM) with a crystallographically determined binding site at subunit interfaces in the transmembrane domain of a homologous receptor (glutamate-gated chloride channel, GluCl). T3 and ALLOP showed competitive effects, supporting the presence of a T3 and ALLOP binding site at one or more subunit interfaces. Residues in the beta3 subunit, at or near the etomidate/propofol binding site(s), form part of the valerenic acid modulator binding pocket (Luger et al. 2015). IV general anesthetics, including propofol, etomidate, alphaxalone, and barbiturates, enhance GABAA receptor activation. These anesthetics bind in transmembrane pockets between subunits of typical synaptic GABAA receptors (Forman and Miller 2016). Carisoprodol can directly gate and allosterically modulate type A GABA (GABAA) receptors (Kumar et al. 2017). The former sedative-hypnotic and recreational drug methaqualone (Quaalude) is a moderately potent, non-selective positive allosteric modulator of GABAA receptors (GABAARs) (Hammer et al. 2015). A methaqualone analog, 2-phenyl-3-(p-tolyl)quinazolin-4(3H)-one (PPTQ) exhibits intrinsic activity at micromolar concentrations and potentiates the GABA-evoked signaling at concentrations down to the low-nanomolar range (Madjroh et al. 2018). The PPTQ binding site is allosterically linked with sites targeted by neurosteroids and barbiturates. Anesthetic pharmacophore binding has been studied (Fahrenbach and Bertaccini 2018). GABAA receptors are modulated via several sites by GABA, benzodiazepines, ethanol, neurosteroids and anaesthetics among others. Amundarain et al. 2018 presented a model of the alpha1beta2gamma2 subtype GABAA receptor in the APO state and in complex with selected ligands, including agonists, antagonists and allosteric modulators. Sites in TMSs 2 and 3 are important for alcohol-induced conformational changes (Jung and Harris 2006). Many anesthetics and neurosteroids act through binding to the GABAAR transmembrane domainnad x-ray structures have revealed how α-xalone, a neurosteroid anaesthetic, binds and influences potentiation, activation and desensitization (Chen et al. 2018). AA29504 is an allosteric agonist and positive allosteric modulator of GABAA receptors (Olander et al. 2018). Allosteric shift analysis in mutant α1β3γ2L GABAA receptors indicates selectivity and cross-talk among intersubunit transmembrane anesthetic sites (Szabo et al. 2019). Several epilepsy-causing mutations have been identified in the genes of the α1, β3, and γ2 subunits comprising the GABAA receptor (Absalom et al. 2019). Constituents of the GABAA receptor include a transmembrane GARLH/LHFPL protein (TC# 1.A.82.1.7) and the inhibitory synaptic protein, neuroligin 2 (TC# 8.A.117.1.1) (Tomita 2019). GABAA receptors containing mutant alpha5 and alpha1 subunits all had reduced cell surface and total cell expression with altered endoplasmic reticulum processing, impaired synaptic clustering, reduced GABAA receptor function and decreased GABA binding potency. Thus, GABRA5 is a causative gene for early onset epileptic encephalopathy (Hernandez et al. 2019). Mutations at Gln242 or Trp246 that eliminate neurosteroid effects do not eliminate neurosteroid binding within the intersubunit site, but significantly alter the preferred orientation of the neurosteroid (Sugasawa et al. 2019). Binding sites and interactions of propanidid and AZD3043 within GABAAR have been identified (Wang et al. 2018). Clptm1 limits GABAAR forward trafficking from the ER to the plasma membrane, and it regulates inhibitory homeostatic plasticity (Ge et al. 2018). The mechanisms of potentiation and inhibition of GABAA receptors by non-steroidal anti-inflammatory drugs, niflumic and mefenamic acids, have been described (Rossokhin et al. 2019). GABAARs are targets for important classes of clinical agents (e.g., anxiolytics, anticonvulsants, and general anesthetics) that act as positive allosteric modulators (PAMs). PAMs bind selectively to a single intersubunit site in the GABAAR transmembrane domain (Jayakar et al. 2019). The gamma2 subunit is required for clustering of these receptors, for recruitment of the submembrane scaffold protein gephyrin to postsynaptic sites, and for postsynaptic function of GABAergic inhibitory synapses (Alldred et al. 2005). The fourth TMS of the gamma2 subunit is required for postsynaptic clustering, but both the major cytoplasmic loop and the fourth transmembrane domain contribute to efficient recruitment of gephyrin to postsynaptic receptor clusters and are essential for restoration of miniature IPSCs (Alldred et al. 2005). Oligomerization and cell surface expression of recombinant GABAA receptors tagged in the delta subunit have been examined (Oflaz et al. 2019). The isoxazoline ectoparasiticide, fluralaner, exerts antiparasitic effects by inhibiting the function of GABARs, but substitutions of Gly333 in TMS3 led to substantial reductions in the sensitivity to fluralaner (Yamato et al. 2020). A potent photoreactive general anesthetic with novel binding site selectivity for GABAA receptors has been identified (Shalabi et al. 2020). GABAA receptor neurosteroid binding sites have been reviewed (Alvarez et al. 2019). Missense variants in GABRA2 are associated with early infantile epileptic encephalopathy (EIEE) as well as other disorders (Sanchis-Juan et al. 2020). Elevin novel molecules, identified using reinforcement learning, showed positive allosteric modulation, with two showing 50% activation in the low micromolar range (Michaeli et al. 2020). GABAA Receptor ligands interact with binding sites in the transmembrane domain and in the extracellular domain (Iorio et al. 2020). Many (but not all) sedative-hypnotics are capable of positively modulating the GABAA receptor by binding within a common set of hydrophobic cavities (McGrath et al. 2020). Allopregnanolone (3alpha5alpha-P), pregnanolone), and their synthetic derivatives are potent positive allosteric modulators (PAMs) of GABAA receptors with in vivo anesthetic, anxiolytic, and anti-convulsant effects. Photoaffinity labeling procedures have been used to identify an intersubunit steroid-binding site in heteromeric GABA type A (GABAA) receptors (Jayakar et al. 2020). Diazepam binds to etomidate binding sites in the transmembrane receptor domain giving rise to antagonism (McGrath et al. 2020). The alpha1 subunit histidine 55 at the interface between the extracellular and transmembrane domains affects preactivation and desensitization of the GABAA receptor (Kaczor et al. 2021). Coordinated downregulation of KCC2 and the GABAA receptor contributes to inhibitory dysfunction during seizure induction (Wan et al. 2020). Loss of GABAergic inhibition provides a mechanism underlying GABRB2-associated neurodevelopmental disorders (El Achkar et al. 2021). GABAAR binds the anaesthetic, Propofol, to induced conformational changes (Yuan et al. 2021). Methaqualone (2-methyl-3-(o-tolyl)-quinazolin-4(3H)-one, MTQ) is a moderately potent positive allosteric modulator (PAM) of GABAA receptors (GABAARs). Several additional potent GABAAR PAMs include 2,3-diphenylquinazolin-4(3H)-one (PPQ), 3-(2-chlorophenyl)-2-phenylquinazolin-4(3H)-one (Cl-PPQ), and others (Wang et al. 2020). Interfacial binding sites for cholesterol on GABAA receptors compete with neurosteroids (Lee 2021). GABAAR is inhibited by L-type calcium channel blockers (Das et al. 2004). In in vivo studies, Stigmasterol (0.5-3.0 mg/kg, i.p.) exerted significant anxiolytic and anticonvulsant effects in an identical manner to allopregnanolone, indicating the involvement of a GABAergic mechanism. Thus, GABAA receptors are subject to anxiolytic and anticonvulsant activities of stigmasterol. Thus, stigmasterol is a candidate steroidal drug for the treatment of neurological disorders due to its positive modulation of GABA receptors (Karim et al. 2021). Sesquiterpenes and sesquiterpenoids harbor modulatory allosteric properties that affect inhibitoryGABAA receptors (Janzen et al. 2021). High-dose benzodiazepines positively modulate GABAA receptors via a flumazenil-insensitive mechanism (Wang et al. 2021). Benzodiazepine binding to transmembrane anaesthetic binding sites of the GABAA receptor can produce positive or negative modulation manifesting as decreases or increases in locomotion, respectively. Selectivity for these sites may contribute to the distinct GABAA receptor and behavioural actions of different benzodiazepines, particularly at high anaesthetic concentrations (McGrath et al. 2021). (+)-Catharanthine potentiates the GABAA receptor by binding to a transmembrane site at the beta(+)/alpha(-) interface near the TMS2-TMS3 loop (Arias et al. 2022). Diazepam derivatives are allosteric modulators of GABAA receptor alpha1beta2gamma2 subtypes (Djebaili et al. 2022). α1 proline 277 residues regulate GABAAR gating through M2-M3 loop interactions in the interfacial region (Kaczor et al. 2022). Regulated assembly and neurosteroid modulation constrain GABA(A) receptor pharmacology in vivo (Sun et al. 2023). Pathogenic variants of the human GABRA1 gene are associated with epilepsy (Arslan 2023). Resting-state alterations in behavioral variant frontotemporal dementia are related to the distribution of monoamine and GABA neurotransmitter systems (Hahn et al. 2024). GABA-A receptor changes underpin the antidepressant response to ketamine (Sumner et al. 2024). Structural insights into GABAA receptor potentiation by Quaalude have been reported (Chojnacka et al. 2024).
Example: GABA type A receptor of Homo sapiens (α-/β-/γ-subunits + GABARAP) α-subunit precursor (NP_000798) β-subunit precursor (O18276) γ-subunit precursor (NP_944494) GABARAP (O95166) [Opening of a GABAA receptor occurs through the αβ interface (Haloi et al. 2025)., Animals]
Substrates: chloride
Proteins: GABARAP (O95166) - Gamma-aminobutyric acid receptor-associated protein - Homo sapiens (Human) - 1 TMS; GABRA2 (P47869) - Gamma-aminobutyric acid receptor subunit alpha-2 - Homo sapiens (Human) - 4 TMS; GABRB2 (P47870) - Gamma-aminobutyric acid receptor subunit beta-2 - Homo sapiens (Human) - 5 TMS
Structures: 1GNU, 1KLV, 1KM7, 1KOT, 3D32, 3DOW, 3WIM, 4XC2, 5DPS, 6HB9, 6HOG, 6HOH, 6HOJ, 6HOK, 6HYL, 6HYM, 6HYN, 6HYO, 7BRQ, 7BRT, 7BRU, 7BV4, 6D6T, 6D6U, 6X3S, 6X3T, 6X3U, 6X3V, 6X3W, 6X3X, 6X3Z, 6X40
OMIM: 600232, 103780, 137140, 605125
PMIDs: 8264558, 7707873, 19763268, 14702039, 15489334, 16983389, 17370265, 8391122, 15024690, 9892355, 11146101, 10931946, 11729197, 11875056, 11885988
Pfam: PF02931, PF02932, PF02991

1.A.9.5.3  Gamma-aminobutyric acid (GABA) receptor alpha 2 subunit of 499 aas. It's structure and sites of glycosylation and phsophorylation have been identified (Zuo et al. 2013). Isocycloseram is a "GABA-gated chloride channel allosteric modulator (Blythe et al. 2022).
Example: Gamma-aminobutyric receptor alpha 2 subunit of Spodoptera litura (Asian cotton leafworm) [Animals (insects)]
Substrates: ion
Protein: G8IIS8 - Gamma-aminobutyric receptor alpha 2 subunit - Spodoptera litura (Asian cotton leafworm) - 5 TMS

1.A.9.5.4  The GABA receptor consisting of α1, β3, and γ2 subunits. Heteropentameric receptor for GABA, the major inhibitory neurotransmitter in the vertebrate brain. Functions also as the histamine receptor and mediates cellular responses to histamine. Functions as a receptor for diazepines and various anesthetics, such as pentobarbital which bind to separate allosteric effector binding sites. Functions as ligand-gated chloride channel (Jayakar et al. 2015). GABRA1 mutations are associated with familial juvenile myoclonic epilepsy, sporadic childhood absence epilepsy, idiopathic familial generalized epilepsy, infantile spasms and Dravet syndrome. Thus, GABRA1 mutations are associated with infantile epilepsy including early onset epileptic encephalopathies including Ohtahara syndrome and West syndrome (Kodera et al. 2016). A variant of GABRA1 (A332V) causes increased sensitivity for GABA and alterred desensitization (Steudle et al. 2020). Pathogenic variants in GABRB3 have been associated with a spectrum of phenotypes from severe developmental disorders and epileptic encephalopathies to milder epilepsy syndromes and mild intellectual disability (Johannesen et al. 2021). The patho-mechanism and precision medicine approach in GABRA1-related disorders have been discussed (Musto et al. 2023). Receptor desensitization of gain-of-function GABRB3 variants correlates with clinical severity (Lin et al. 2023). GABRG2 mutations cause genetic epilepsy with febrile seizures: the structures. The roles, and molecular genetics have been described (Li et al. 2024).
Example: GABA Receptor subunits α1/β3/γ2 of Homo sapiens
Proteins: GABRA1 (P14867) - Gamma-aminobutyric acid receptor subunit alpha-1 - Homo sapiens (Human) - 4 TMS - Cell junction / Multi-pass membrane protein; GABRB3 (P28472) - Gamma-aminobutyric acid receptor subunit beta-3 - Homo sapiens (Human) - 4 TMS - Cell junction / Multi-pass membrane protein; GABRG2 (P18507) - Gamma-aminobutyric acid receptor subunit gamma-2 - Homo sapiens (Human) - 4 TMS
Structures: 4COF, 6CDU, 6D1S, 6D6T, 6D6U, 6HUJ, 6HUK, 6HUO, 6HUP, 6I53, 6X3S, 6X3T, 6X3U, 6X3V, 6X3W, 6X3X, 6X3Z, 6X40, 6HUG, 5O8F, 5OJM, 6A96

1.A.9.5.5  Human GABA-A (hGABA-A) rho1 receptor of 479 aas and 4 TMSs. The guanidine compound, amiloride, antagonized the heteromeric GABA-A, glycine, and nicotinic acetylcholine receptors, but it exhibits characteristics consistent with a positive allosteric modulator for the hGABA-A rho1 receptor (Snell and Gonzales 2016). Picrotoxinin binds to both GABAA-rho1 and -rho2 in the homomeric channels, but to GABAA-rho2 with 10x higher affinity (Naffaa and Samad 2016). The inhibitory site for ethanol in GABAA rho1 receptors regulates acute functional tolerance to moderate ethanol intoxication. Low sensitivity to alcohol intoxication is linked to risk for the development of alcohol dependence in humans (Blednov et al. 2017). Positive and negative allosteric modulators of GABAA receptors have been reviewed (Olsen 2018). A single amino acid change within the ion-channel domain accelerates desensitization and increases taurine agonism (Martínez-Torres and Miledi 2013).
Example: GABA-A rho1 receptor of Homo sapiens
Substrates: ion
Protein: GABRR1 (P24046) - Gamma-aminobutyric acid receptor subunit rho-1 - Homo sapiens (Human) - 4 TMS - Cell junction / Multi-pass membrane protein

1.A.9.5.6  Gamma-aminobutyric acid receptor, LCCH3 (β) of 496 aas and 4 TMSs/ GRD of 686 aas and 4 TMSs. LCCH3 combines with the ligand-gated ion channel subunit, GRD, to form cation-selective GABA-gated ion channels. The heteromultimeric receptor is activated by GABA (EC50=4.5 microm), muscimol (EC50=4.8 microm) and trans-4-aminocrotonic acid (EC50=104.5 microm), and partially by cis-4-aminocrotonic acid (EC50=106.3 microm). Picrotoxin effectively blocked the GABA-gated channel (IC50=0.25 microm), but bicuculline, TPMTA, dieldrin and lindane did not. The benzodiazepines flunitrazepam and diazepam did not potentiate the GABA-evoked current (Gisselmann et al. 2004). The system has been partially characterized from the small brown planthopper, Laodelphax striatellus (Fallen), a major insect pest of crop systems in East Asia (Wei et al. 2017). Isocycloseram is a "GABA-gated chloride channel allosteric modulator (Blythe et al. 2022). A GABA-gated chloride channel mutation (Rdl) induces cholinergic physiological compensation resulting in cross resistance in Drosophila melanogaster (Xie et al. 2024).
Example: LCCH3/GRD/RDL of Drosophila melanogaster (Fruit fly)
Substrates: inorganic cation
Proteins: Lcch3 (Q08832) - Gamma-aminobutyric acid receptor subunit beta-like - Drosophila melanogaster (Fruit fly) - 4 TMS - Cell junction / Multi-pass membrane protein; Grd (Q24352) - Gamma-aminobutyric acid receptor alpha-like - Drosophila melanogaster (Fruit fly) - 5 TMS - Cell junction / Multi-pass membrane protein; Rdl (P25123) - Gamma-aminobutyric acid receptor subunit beta - Drosophila melanogaster (Fruit fly) - 4 TMS - Cell junction / Multi-pass membrane protein

1.A.9.5.7  GABA(A) receptor subunit alpha-3 of 492 aas and 4 TMSs, GABRA3. GABAA receptor subunits have been linked to a spectrum of benign to severe epileptic disorders. A loss of function presents a major pathomechanism. Loss increases the risk for a varying combination of epilepsy, intellectual disability/developmental delay and dysmorphic features, presenting in some pedigrees with an X-linked inheritance pattern (Niturad et al. 2017). GABA, the major inhibitory neurotransmitter in the vertebrate brain, mediates neuronal inhibition by binding to the GABA/benzodiazepine receptor and opening an integral chloride channel.
Example: GABRA3 of Homo sapiens
Substrates: chloride, anion
Protein: GABRA3 (P34903) - Gamma-aminobutyric acid receptor subunit alpha-3 - Homo sapiens (Human) - 4 TMS - Cell junction / Multi-pass membrane protein

1.A.9.5.8  Rice stem borer GABA recpetor of 496 aas and 4 TMSs. Insect GABAR is a major targets of insecticides. cDNAs (CsRDL1A and CsRDL2S) encoding the two isoforms of RDL subunits were cloned from the rice stem borer Chilo suppressalis. Transcripts of both genes demonstrated similar expression patterns in different tissues and developmental stages, although CsRDL2S was approximately 2-fold more abundant than CsRDL1A throughout all development stages. Electrophysiological results using a two-electrode voltage clamp demonstrated that GABA activated currents in oocytes injected with both cRNAs. The EC50 value of GABA in activating currents was smaller in oocytes co-injected with CsRDL1A and CsRDL2S than in oocytes injected singly. The IC50 value of the insecticide fluralaner in inhibiting GABA responses was smaller in oocytes co-injected with different cRNAs than in oocytes injected singly. Co-injection also changed the potency of the insecticide dieldrin in oocytes injected singly. Thus, heteromeric GABARs were formed by the co-injections of CsRDL1A and CsRDL2S in oocytes. Although the presence of Ser at the 2'-position in the second TMS was responsible for the insensitivity of GABARs to dieldrin, this amino acid did not affect the potencies of the insecticides fipronil and fluralaner. Thus, C. suppressalis may adapt to insecticide pressure by regulating the expression levels of CsRDL1A and CsRDL2S and the composition of both subunits in GABARs. Neuroligin 3 from the common cutworm enhances the GABA-induced current of a recombinant SlRDL1 channel (Wang et al. 2021). GABA receptor channels are blocked by the ectoparasiticide, fluralaner (Kono et al. 2022).
Example: GABAR of Chilo suppressalis (Asiatic rice borer moth)
Substrates: cation
Protein: E2IKR3 - GABA receptor - Chilo suppressalis (Asiatic rice borer moth) - 4 TMS

1.A.9.5.9  GabaA1 receptor of 459 aas and 4 TMSs. 87% identical to the human homologue (TC# 1.A.9.5.4). Insecticides, abamectin, dieldrin, fluralaner and fipronil strongly inhibited GABA-induced inward current >50% at 10-6 M, while alpha-endosulfan, flufiprole and ethiprole inhibited <50% (Huang et al. 2018). Flumazenil-insensitive benzodiazepine binding sites in GABAA receptors contribute to benzodiazepine-induced immobility in zebrafish larvae (Cao et al. 2019). Delta selective compound 2 (DS2; 4-chloro-N-[2-(2-thienyl)imidazo[1,2-a]pyridin-3-yl]benzamide) is widely used to study selective actions mediated by delta-subunit-containing GABAA receptors. The molecular determinants responsible for positive modulation by DS2 have been identified (Falk-Petersen et al. 2021).
Example: GabaA1 receptor of Danio rerio (Zebrafish)
Protein: gabra1 (Q08BJ3) - Gabra1 protein - Danio rerio (Zebrafish) - 4 TMS

1.A.9.5.10  GABA gated chloride channel of 537 aas and 4 TMSs, GABA or Rdl. The tropical cattle tick, Rhipicephalus microplus, is one of the most damaging parasites that affects cattle in tropical and subtropical regions in the world. Tick resistance to acaricides is dispersed worldwide, and a number of associated mutations in target site genes have been described. Phenylpyrazole (e.g., fipronil) and cyclodiene (e.g., lindane, dieldrin) insecticides both have the same mode of action, blocking the GABA-gated chloride channel encoded by the GABA-Cl gene. A conserved mutation, rdl (resistance to dieldrin) is found across a number of arthropods resistant to cyclodienes and phenylpyrazoles. In ticks, the mutation T290L, was identified in the second transmembrane (TMS2) domain of the GABA-gated chloride channel of Australian cattle tick populations that are resistant to dieldrin, but other mutations giving rise to resistance have been described. Cross-resistance between fipronil and lindane was reported in R. microplus populations (Castro Janer et al. 2019).
Example: Rdl of Rhipicephalus microplus (Cattle tick) (Boophilus microplus)
Substrates: chloride
Protein: C8CGT5 - GABA gated chloride channel - Rhipicephalus microplus (Cattle tick) - 4 TMS

1.A.9.5.11  The Rdl (RDL) GABA receptor of 606 aas and 4 TMSs. Amino acids important for function have been identified (Nakao and Banba 2020). Shisa reduces the sensitivity of the homomeric RDL channel to GABA in the two-spotted spider mite, Tetranychus urticae Koch (Zhan et al. 2023). External amino acid residues of insect GABA receptor channels dictate the action of the isoxazoline ectoparasiticide, fluralaner (Asahi et al. 2023). Fluralaner was the first isoxazoline ectoparasiticide developed to protect companion animals from fleas and ticks. Conserved external aas of insect GABAR channels play a critical role in the antagonistic effect of fluralaner (Asahi et al. 2023).
Example: Rd1 GABA receptor of Drosophila melanogaster
Substrates: ion
Protein: Rdl (P25123) - Gamma-aminobutyric acid receptor subunit beta - Drosophila melanogaster (Fruit fly) - 4 TMS - Cell junction / Multi-pass membrane protein